# Lipid A palmitoyltransferase PagP (gene PAGP, UniProt D2TMR7, HMDBP13724); also called Lipid A acylation protein

Organism: Citrobacter rodentium ICC168
EC: 2.3.1.251
Specific function: Transfers a palmitate residue from the sn-1 position of a phospholipid to the N-linked hydroxymyristate on the proximal unit of lipid A or its precursors.
Domains: PagP (PF07017)

## Associated metabolites
Lipid IVA

## Pathways
Cationic antimicrobial peptide (CAMP) resistance (map01503); Lipopolysaccharide biosynthesis (map00540)

## Gene Ontology
Biological process: lipid A biosynthetic process
Cellular component: cell outer membrane
Molecular function: O-palmitoyltransferase activity

## References
PMID 19897651